EC 2.1.1.46: isoflavone 4'-O-methyltransferase (BRENDA)
Reaction: S-adenosyl-L-methionine + a 4'-hydroxyisoflavone = S-adenosyl-L-homocysteine + a 4'-methoxyisoflavone
Class: Transferases > Transferring one-carbon groups > Methyltransferases
Synonyms: S-adenosylmethionine:isoflavone 4'-O-methyltransferase
KEGG pathways: Biosynthesis of secondary metabolites; Isoflavonoid biosynthesis
MetaCyc pathways: formononetin biosynthesis; isoflavonoid biosynthesis II

Wengenmayer, H.; Ebel, J.; Grisebach, H. Purification and properties of a S-adenosylmethionine: isoflavone 4-O-methyltransferase from cell suspension cultures of Cicer arietinum L (1974), Eur. J. Biochem., 50, 135-143.
Organisms: Cicer arietinum
Natural substrates and products: S-adenosyl-L-methionine + 7,4'-dihydroxyisoflavone -> S-adenosyl-L-homocysteine + 7-hydroxy-4'-O-methylisoflavone (i.e. daidzein. Methylation is the last step in the biosynthesis of 4-methoxyisoflavones); S-adenosyl-L-methionine + 7,4'-dihydroxyisoflavone -> S-adenosyl-L-homocysteine + 7-hydroxy-4'-O-methylisoflavone (i.e. daidzein. Methylation is the last step in the biosynthesis of 4'-methoxyisoflavones)
Substrates and products: no methylation of: p-hydroxycinnamic acid, p-hydroxybenzoic acid, 3,4-dihydroxycinnamic acid, naringenin, (5,7,4'-trihydroxyflavanone), apigenin (5,7,4'-trihydroxyflavone), luteolin (5,7,3',4'-tetrahydroxyflavone), kaempferol (3,5,7,4'-tetrahydroxyflavone), wedelolactone (5,3',4'-trihydroxy-7-methoxycoumestone); S-adenosyl-L-methionine + 5,7,4'trihydroxyisoflavone -> S-adenosyl-L-homocysteine + 5,7-dihydroxy-4'-O-methylisoflavone; S-adenosyl-L-methionine + 7,4'-dihydroxyisoflavone -> S-adenosyl-L-homocysteine + 7-hydroxy-4'-methoxylisoflavone (i.e. daidzein. The reaction follows an ordered BiBi mechanism with S-adenosylmethionine and S-adenosylhomocysteine as leading reaction partners)
Metals and ions: does not require Mg2+ or other divalent cations
Inhibitors (-): 4-chloromercuribenzoate (0.001 50% inhibition); Ba2+ (1 mM, 25% inhibition); Cd2+ (1 mM, complete inhibition); Cu2+ (1 mM, complete inhibition); Fe2+ (1 mM, 78% inhibition); Mn2+ (1 mM, 43% inhibition); S-adenosyl-L-homocysteine; Zn2+ (1 mM, complete inhibition)
Ki: 0.03 mM for S-adenosyl-L-homocysteine (pH 8.8, 30°C, versus S-adenosyl-L-methionine); 0.3 mM for S-adenosyl-L-homocysteine (pH 8.8, 30°C, versus 7,4'-dihydroxyisoflavone)
KM: 0.08 mM for 7,4'-dihydroxyisoflavone (pH 8.8, 30°C); 0.16 mM for S-adenosyl-L-methionine (pH 8.8, 30°C)
Source tissue: cell suspension culture; seedling
Molecular weight: 110000 Da (gel filtration)
pH optimum: 8.6 (in Tris-HCl buffer); 9 (in glycine-NaOH buffer)
pH range: 7.5-10 (pH 7.5: about 40% of maximal activity (Tris-HCl buffer), pH 10.0: about 25% of maximal activity (glycine-NaOH buffer))
Names used: S-adenosylmethionine:isoflavone 4'-O-methyltransferase

Li, J.; Li, C.; Gou, J.; Wang, X.; Fan, R.; Zhang, Y. An alternative pathway for formononetin biosynthesis in Pueraria lobata (2016), Front. Plant Sci., 7, 861 .
Organisms: Pueraria montana var. lobata
Protein: A0A1L1Z441
Substrates and products: the enzyme is not able to methylate 2,7,4'-trihydroxyisoflavanone, biochanin A, formononetin, apigenin, luteolin, liquirtitigenin, kaempferol, quercetin, isoliquiritigenin, and caffeic acid; S-adenosyl-L-methionine + daidzein -> S-adenosyl-L-homocysteine + formononetin (48.8% activity compared to genistein); S-adenosyl-L-methionine + genistein -> S-adenosyl-L-homocysteine + biochanin A (100% activity); S-adenosyl-L-methionine + isoformononetin -> S-adenosyl-L-homocysteine + 4',7-dimethoxyisoflavone (5.2% activity compared to genistein); S-adenosyl-L-methionine + prunetin -> S-adenosyl-L-homocysteine + 4',7-dimethoxy-5-hydroxyisoflavone (6.2% activity compared to genistein)
Expression: up-regulated (enzyme expression is increased about 3fold in the presence of methyl jasmonate)
Source tissue: leaf; root (highest expression); stem
Cloning: expressed in Escherichia coli BL21(DE3) cells
Purification: Ni-NTA column chromatography
Names used: I4'OMT; isoflavone-specific 4'-O-methyltransferase; OMT9

Mochida, K.; Sakurai, T.; Seki, H.; Yoshida, T.; Takahagi, K.; Sawai, S.; Uchiyama, H.; Muranaka, T.; Saito, K. Draft genome assembly and annotation of Glycyrrhiza uralensis, a medicinal legume (2017), Plant J., 89, 181-194 .
Organisms: Glycyrrhiza uralensis
Natural substrates and products: S-adenosyl-L-methionine + a 4'-hydroxyisoflavone -> S-adenosyl-L-homocysteine + a 4'-methoxyisoflavone; S-adenosyl-L-methionine + daidzein -> S-adenosyl-L-homocysteine + formononetin; S-adenosyl-L-methionine + genistein -> S-adenosyl-L-homocysteine + biochanin A
Substrates and products: the bifunctionally enzyme also catalyzes the formation of a 2,7-dihydroxy-4'-methoxyisoflavanone from a 2,4',7-trihydroxyisoflavanone (reaction of EC 2.1.1.212)
Cofactors: S-adenosyl-L-methionine
Function: evolution (a synteny block among Cicer arietinum chromosome 6 (inverted), Glycyrrhiza uralensis scaffold 00721 and Medicago truncatula chromosome 4, which includes genes involved in isoflavonoid biosynthesis (7-IOMT, CYP93C and HI4OMT), overview); metabolism (the enzyme is involved in the isoflavonoid biosynthesis together with 2-hydroxyisoflavanone synthase (CYP93C) and isoflavone-7-O-methyltransferase (7-IOMT), forming a cluster on the scaffold of the liquorice genome. The second gene in the cluster encodes the enzyme 2,7,4'-trihydroxyisoflavanone 4'-O-methyltransferase/isoflavone 4'-O-methyltransferase, i.e. HI4OMT (ECs 2.1.1.212 and 2.1.1.46), which typically converts daidzein to formononetin or genistein to biochanin A)
Source tissue: leaf
Names used: 2,7,4'-trihydroxyisoflavanone 4'-O-methyltransferase/isoflavone 4'-O-methyltransferase; HI4OMT; see also EC 2.1.1.212